probable permease of ABC transporter (PA3315)

Organism: Pseudomonas aeruginosa PAO1
Location: Cytoplasmic Membrane
General function: transport

Gene Ontology
Component: membrane
Process: transport